SLF2 (Homo sapiens): relations recorded in Comparative Toxicogenomics Database
Pathway Commons computed the links between genes from records about chemicals. Many just mean that two genes share a chemical or a treatment in the cited papers.

SLF2 has its expression controlled by NOG [PMID 27188386].
SLF2 is affected by FR900359 [PMID 37730182]; N(alpha)-methyl-L-tryptophan [PMID 31054353]; Resveratrol [PMID 23557933]; Silver [PMID 26014281]; Vitamin E [PMID 19244175]; aflatoxin B1 [PMID 27153756]; butanal [PMID 26079696]; caffeine [PMID 35688186]; cisplatin [PMID 27594783]; cobalt dichloride [PMID 19376846]; copper(II) sulfate [PMID 19549813]; coumestrol [PMID 19167446]; cyclosporin A [PMID 25562108]; dorsomorphin [PMID 27188386]; ethanol [PMID 29432896]; ethyl methanesulfonate [PMID 23649840]; iron dichloride [PMID 35984750]; isobutanol [PMID 29432896]; methyl methanesulfonate [PMID 23649840]; methylmercury chloride [PMID 23179753, 28001369]; ozone [PMID 35430440]; paracetamol [PMID 22230336, 33387578]; sunitinib [PMID 31533062]; titanium dioxide [PMID 34973136]; trichostatin A [PMID 24935251, 26272509, 27188386].
SLF2 is affected by valproic acid [PMID 23179753, 25979313, 26272509, 27188386, 28001369]; zoledronic acid [PMID 24714768].